Organism: Staphylococcus aureus (strain MRSA252)

Sub-pathway: 2-hydroxy-3-oxobutyl phosphate from D-ribulose 5-phosphate
Step 1 of 1: Riboflavin biosynthesis protein RibBA, gene ribBA (SAR1851), UniProt Q6GFT5, EC 4.1.99.12, 3.5.4.25
  D-ribulose 5-phosphate = (2S)-2-hydroxy-3-oxobutyl phosphate + formate + H(+) [RHEA:18457]
  GTP + 4 H2O = 2,5-diamino-6-hydroxy-4-(5-phosphoribosylamino)-pyrimidine + formate + 2 phosphate + 3 H(+) [RHEA:23704]
  Cofactors: Mg(2+), Mn(2+), Zn(2+)
  Function: Catalyzes the conversion of D-ribulose 5-phosphate to formate and 3,4-dihydroxy-2-butanone 4-phosphate.
  Function: Catalyzes the conversion of GTP to 2,5-diamino-6-ribosylamino-4(3H)-pyrimidinone 5'-phosphate (DARP), formate and pyrophosphate.
  Evidence for the pathway: by sequence model

Sub-pathway: 5-amino-6-(D-ribitylamino)uracil from GTP
Step 1 of 4: Riboflavin biosynthesis protein RibBA, gene ribBA (SAR1851), UniProt Q6GFT5, EC 4.1.99.12, 3.5.4.25
  D-ribulose 5-phosphate = (2S)-2-hydroxy-3-oxobutyl phosphate + formate + H(+) [RHEA:18457]
  GTP + 4 H2O = 2,5-diamino-6-hydroxy-4-(5-phosphoribosylamino)-pyrimidine + formate + 2 phosphate + 3 H(+) [RHEA:23704]
  Cofactors: Mg(2+), Mn(2+), Zn(2+)
  Function: Catalyzes the conversion of D-ribulose 5-phosphate to formate and 3,4-dihydroxy-2-butanone 4-phosphate.
  Function: Catalyzes the conversion of GTP to 2,5-diamino-6-ribosylamino-4(3H)-pyrimidinone 5'-phosphate (DARP), formate and pyrophosphate.
  Evidence for the pathway: by sequence model

Sub-pathway: riboflavin from 2-hydroxy-3-oxobutyl phosphate and 5-amino-6-(D-ribitylamino)uracil
Step 1 of 2: 6,7-dimethyl-8-ribityllumazine synthase, gene ribH (SAR1850), UniProt Q6GFT6, EC 2.5.1.78
  (2S)-2-hydroxy-3-oxobutyl phosphate + 5-amino-6-(D-ribitylamino)uracil = 6,7-dimethyl-8-(1-D-ribityl)lumazine + phosphate + 2 H2O + H(+) [RHEA:26152]
  Evidence for the pathway: by sequence model

Pathway: riboflavin biosynthesis (cofactor biosynthesis) in Staphylococcus aureus (strain MRSA252).
